One subsystem of Dias2019 - GSM model of S. pneumoniae R6 (BioModels BIOMD0000001090), a genome-scale metabolic model of Streptococcus pneumoniae R6: 10 reactions and 8 genes.

1. 2Acetyl-CoA=>CoA+Acetoacetyl-CoA, EC 2.3.1.9
   2 Acetyl-CoA => CoA + Acetoacetyl-CoA  (cytoplasmic)

2. Acetyl-CoA+H2O+Acetoacetyl-CoA=>(S)-3-Hydroxy-3-methylglutaryl-CoA+CoA, EC 2.3.3.10
   H2O + Acetyl-CoA + Acetoacetyl-CoA => (S)-3-Hydroxy-3-methylglutaryl-CoA + CoA  (cytoplasmic)
   Genes: mvaS

3. (S)-3-Hydroxy-3-methylglutaryl-CoA+2NADH+2H+=>(R)-Mevalonate+CoA+2NAD+, EC 1.1.1.88
   2 NADH + (S)-3-Hydroxy-3-methylglutaryl-CoA + 2 H+ => CoA + (R)-Mevalonate + 2 NAD+  (cytoplasmic)
   Genes: mvaA

4. ATP+(R)-Mevalonate=>ADP+(R)-5-Phosphomevalonate, EC 2.7.1.36
   (R)-Mevalonate + ATP => (R)-5-Phosphomevalonate + ADP  (cytoplasmic)
   Genes: mvk

5. ATP+(R)-5-Phosphomevalonate=>ADP+(R)-5-Diphosphomevalonate, EC 2.7.4.2
   (R)-5-Phosphomevalonate + ATP => (R)-5-Diphosphomevalonate + ADP  (cytoplasmic)
   Genes: mvaK2

6. ATP+(R)-5-Diphosphomevalonate=>ADP+Orthophosphate+Isopentenyldiphosphate+CO2, EC 4.1.1.33
   (R)-5-Diphosphomevalonate + ATP => Orthophosphate + ADP + CO2 + Isopentenyl diphosphate  (cytoplasmic)
   Genes: mvd1

7. trans,trans-Farnesyldiphosphate+8Isopentenyldiphosphate=>di-trans,poly-cis-Undecaprenyldiphosphate+8Diphosphate, EC 2.5.1.31
   trans,trans-Farnesyl diphosphate + 8 Isopentenyl diphosphate => di-trans,poly-cis-Undecaprenyl diphosphate + 8 Diphosphate  (cytoplasmic)
   Genes: uppS

8. Isopentenyldiphosphate=>Dimethylallyldiphosphate, EC 5.3.3.2
   Isopentenyl diphosphate => Dimethylallyl diphosphate  (cytoplasmic)
   Genes: fni

9. Dimethylallyldiphosphate+Isopentenyldiphosphate=>Diphosphate+Geranyldiphosphate, EC 2.5.1.1
   Dimethylallyl diphosphate + Isopentenyl diphosphate => Geranyl diphosphate + Diphosphate  (cytoplasmic)
   Genes: ispA

10. Geranyldiphosphate+Isopentenyldiphosphate=>Diphosphate+trans,trans-Farnesyldiphosphate, EC 2.5.1.10
   Geranyl diphosphate + Isopentenyl diphosphate => trans,trans-Farnesyl diphosphate + Diphosphate  (cytoplasmic)
   Genes: ispA

Genes: mvk, mvaA, uppS, mvaK2, fni, ispA, mvd1, mvaS

Subsystem: Terpenoid backbone biosynthesis